A pharmacodynamic model for the time course of tumor shrinkage by gemcitabine + carboplatin in non-small cell lung cancer patients (CellML model, repository biosimulations/biosimulations-physiome)

Publication: PMID 18594002

This CellML model runs in PCenv and OpenCell to recreate the published results, but not COR because of the presence of the modulo operator. The maximum step size must be constrained to be 0.001 weeks or smaller, or the software will ignore the pulsatile administration of gemcitabine. This model describes the response of tumor size to administration of gemcitabine, and was based off original Berkeley Madonna code provided by the model authors.
ABSTRACT: PURPOSE: This tumor response pharmacodynamic model aims to describe primary lesion shrinkage in non-small cell lung cancer over time and determine if concentration-based exposure metrics for gemcitabine or that of its metabolites, 2',2'-difluorodeoxyuridine or gemcitabine triphosphate, are better than gemcitabine dose for prediction of individual response. EXPERIMENTAL DESIGN: Gemcitabine was given thrice weekly on days 1 and 8 in combination with carboplatin, which was given only on day 1 of every cycle. Gemcitabine amount in the body and area under the concentration-time curves of plasma gemcitabine, 2',2'-difluorodeoxyuridine, and intracellular gemcitabine triphosphate in white cells were compared to determine which best describes tumor shrinkage over time. Tumor growth kinetics were described using a Gompertz-like model. RESULTS: The apparent half-life for the effect of gemcitabine was 7.67 weeks. The tumor turnover time constant was 21.8 week.cm. Baseline tumor size and gemcitabine amount in the body to attain 50% of tumor shrinkage were estimated to be 6.66 cm and 10,600 mg. There was no evidence of relapse during treatment. CONCLUSIONS: Concentration-based exposure metrics for gemcitabine and its metabolites were no better than gemcitabine amount in predicting tumor shrinkage in primary lung cancer lesions. Gemcitabine dose-based models did marginally better than treatment-based models that ignored doses of drug administered to patients. Modeling tumor shrinkage in primary lesions can be used to quantify individual sensitivity and response to antitumor effects of anticancer drugs.
The original paper reference is cited below:
A pharmacodynamic model for the time course of tumor shrinkage by gemcitabine + carboplatin in non-small cell lung cancer patients, Lai-San Tham, Lingzhi Wang, Ross A Soo, Soo-Chin Lee, How-Sung Lee, Wei-Peng Yong, Boon-Cher Goh and Nicholas H.G. Holford, 2008, Clin Cancer Res, volume 14, 4213-4218. PubMed ID: 18594002